A lipid-related gene of Homo sapiens (LIPID MAPS Proteome Database).

EC Number: 3.1.1.4
Catalytic Activity: Phosphatidylcholine + H(2)O = 1- acylglycerophosphocholine + a carboxylate. {ECO
Cofactor: Name=Ca(2+); Xref=ChEBI
Function: PA2 catalyzes the calcium-dependent hydrolysis of the 2- acyl groups in 3-sn-phosphoglycerides. Has a powerful potency for releasing arachidonic acid from cell membrane phospholipids. Prefers phosphatidylethanolamine and phosphatidylcholine liposomes to those of phosphatidylserine.
Similarity: Belongs to the phospholipase A2 family.
Subcellular Location: Secreted.
Tissue Specificity: Found in spleen, thymus, peripheral blood leukocytes, pancreas, lung, and colon.
KEGG pathways: Fat digestion and absorption; Pancreatic secretion; Ras signaling pathway
GO function: calcium ion binding (IEA); phospholipase A2 activity (TAS); phospholipase activity (ISS)
GO process: arachidonic acid metabolic process (NAS); axon guidance (IDA); cholesterol homeostasis (ISS); glycerophospholipid biosynthetic process (TAS); lipid catabolic process (IEA); lysophospholipid transport (IDA); negative regulation of cholesterol efflux (ISS); negative regulation of sequence-specific DNA binding transcription factor activity (IDA); phosphatidic acid biosynthetic process (TAS); phosphatidylcholine acyl-chain remodeling (TAS); phosphatidylethanolamine acyl-chain remodeling (TAS); phosphatidylglycerol acyl-chain remodeling (TAS); phosphatidylinositol acyl-chain remodeling (TAS); phosphatidylserine acyl-chain remodeling (TAS); phospholipid metabolic process (TAS); positive regulation of arachidonic acid secretion (ISS); positive regulation of cellular protein metabolic process (IMP); positive regulation of lipid storage (IMP); positive regulation of macrophage derived foam cell differentiation (IC); positive regulation of prostaglandin secretion (IMP); regulation of macrophage activation (IMP); small molecule metabolic process (TAS)
GO component: extracellular region (TAS)
Domains: Phospholipase A2; Phospholipase A2 domain; Phospholipase A2, active site

Together, these records describe PLA2G10, phospholipase A2, group X (Homo sapiens).